# Nuclear body
Organism: Homo sapiens
Source: UniProt location, location

Members (9):
DAZAP2, EIF4E, F8A3, HABP4, HHEX, RNF112, SP100, TRIM8, ZBTB16